MNXR113364: geranyl-diphosphate diphosphate-lyase [cyclizing, (+)-camphene-forming]

Reaction: (2E)-geranyl diphosphate (MNXM100) = diphosphate (MNXM11) + (1R,4S)-camphene (MNXM5358)
Mass and charge balanced.
Compounds:
- (2E)-geranyl diphosphate (MNXM100; chebi:58057), C10H17O7P2, charge -3, SMILES CC(C)=CCC/C(C)=C/COP(=O)([O-])OP(=O)([O-])[O-]
- diphosphate (MNXM11; chebi:33019), HO7P2, charge -3, SMILES [H]OP(=O)([O-])OP(=O)([O-])[O-]
- (1R,4S)-camphene (MNXM5358; chebi:20), C10H16, charge 0, SMILES C=C1[C@H]2CC[C@H](C2)C1(C)C
EC numbers: 4.2.3.116 ((+)-camphene synthase)

The same reaction in each source database:
- KEGG R09971 (geranyl-diphosphate diphosphate-lyase [cyclizing, (+)-camphene-forming]): Geranyl diphosphate <=> (+)-Camphene + Diphosphate
- MetaCyc RXN-8576: geranyl diphosphate => (+)-camphene + diphosphate
- Rhea 32567: (2E)-geranyl diphosphate = (1R,4S)-camphene + diphosphate
- ModelSEED rxn16817 (geranyl-diphosphate diphosphate-lyase [cyclizing, (+)-camphene-forming]; (+)-camphene synthase; R09971): Geranyldiphosphate = PPi + H+ + (+)-Camphene
